Text mining of the figure suggests these Homo sapiens genes: PTEN, PDK1, TSC1, RHEB, TSC2
Text mining of the figure suggests these Mus musculus genes: Pten, Pdk1, Tsc1, Rheb, Tsc2

Caption: The mTOR pathway is a conserved signaling cascade that results in various fundamental cellular processes, such as autophagy and protein translation. It is a regulator of cellular metabolism that integrates cellular energy and nutrient status signals.
Paper: Endosomal System Genetics and Autism Spectrum Disorders: A Literature Review. Jameson Patak, et al. Neurosci Biobehav Rev. ;65:95-112. PMC4866511, F7
Pathway figure: Endosomal System Genetics and Autism Spectrum Disorders: A Literature Review
